# Tnf
Organism: Mus musculus
Protein name: Tumor necrosis factor

Receptors in cell-cell communication lists:
- Tnfrsf1a (Tumor necrosis factor receptor superfamily member 1A): listed by Baccin 2020, Cain 2020, CellChatDB v2, CellTalkDB, ConnectomeDB2025, Ding 2016, LIANA mouse consensus, NicheNet v1, OmniPath ligrecextra, Skelly 2018, Yuzwa 2016; TNF signalling; secreted signaling; KEGG: mmu04060; inferred from the human pair; stimulation; Cytokine; both ligand; curators' verdict: correct; PMID 28365861, 7836916, 12887920, 17195449, 19084540, 33495441, 7852363, 2158863, 23032187, 2848815, 15173183, 22675546, 10634209, 2170974, 25241761, 23746843, 14743216, 18067990, 20103630, 27560715, 20080539, 8288897, 14732063, 8805640, 25911380, 22099304, 1310388, 19287455, 23070005, 22028622, 12753742, 26670046, 1331108, 24980434, 8182064, 24070898, 23955153, 36179048, 11448951, 33495445, 17145710, 9568681, 17151142, 15485837, 21724995, 2170559, 11502070, 19442713, 11239407, 22801493, 24726327, 9488135, 33961781, 26186194, 3034874, 21133840
- Tnfrsf1b (Tumor necrosis factor receptor superfamily member 1B): listed by Baccin 2020, Cain 2020, CellChatDB v2, CellTalkDB, ConnectomeDB2025, Ding 2016, LIANA mouse consensus, NicheNet v1, OmniPath ligrecextra, Skelly 2018, Yuzwa 2016; TNF signalling; secreted signaling; KEGG: mmu04060; inferred from the human pair; stimulation; Cytokine; both ligand; curators' verdict: correct; PMID 10875917, 17195449, 19084540, 7664431, 14743216, 7852363, 9488135, 7930591, 15173183, 17145710, 2158863, 1328224, 9568681, 17151142, 15485837, 2172983, 8590321, 8182064, 7966397, 24070898, 14732063, 21081755, 8805640, 11448951, 12040173, 1655744, 15450251, 1310388, 19287455, 11239407, 16170321
- Ltbr (Tumor necrosis factor receptor superfamily member 3): listed by Baccin 2020, Cain 2020, NicheNet v1, OmniPath ligrecextra, Skelly 2018, Yuzwa 2016; Cytokine; both ligand; curators' verdict: correct; PMID 8171323, 24636534
- Tnfrsf21 (Tumor necrosis factor receptor superfamily member 21): listed by Baccin 2020, Cain 2020, LIANA mouse consensus, NicheNet v1, OmniPath ligrecextra, Skelly 2018; stimulation; Cytokine; both ligand; curators' verdict: correct; PMID 9714541
- Traf2 (TNF receptor-associated factor 2): listed by Baccin 2020, Cain 2020, LIANA mouse consensus, NicheNet v1, OmniPath ligrecextra, Skelly 2018; predicted; Cytokine; both ligand; curators' verdict: irrelevant; PMID 30561431, 27098354, 23612498, 17145710, 12887920, 25134449, 19336568, 15485837, 25911380, 21822306, 19287455, 18981220, 23955153
- Fas (Tumor necrosis factor receptor superfamily member 6): listed by LIANA mouse consensus, NicheNet v1, OmniPath ligrecextra; predicted; PMID 32103204
- Slc5a11 (Sodium/myo-inositol cotransporter 2): listed by Cain 2020, OmniPath ligrecextra, Skelly 2018
- Celsr2 (Cadherin EGF LAG seven-pass G-type receptor 2): listed by LIANA mouse consensus, NicheNet v1; predicted
- Flt4 (Vascular endothelial growth factor receptor 3): listed by LIANA mouse consensus, NicheNet v1; predicted
- Icos (Inducible T-cell costimulator): listed by LIANA mouse consensus, NicheNet v1; predicted
- Ptprs (Receptor-type tyrosine-protein phosphatase S): listed by LIANA mouse consensus, NicheNet v1; predicted
- Ptprz1 (Receptor-type tyrosine-protein phosphatase zeta): listed by NicheNet v1, Yuzwa 2016; predicted
- Tradd (Tumor necrosis factor receptor type 1-associated DEATH domain protein): listed by LIANA mouse consensus, OmniPath ligrecextra; inhibition; PMID 22099304, 30561431, 19287455, 23955153, 15485837, 12887920, 17145710, 21822306, 32196115
- Calm1 (Calmodulin-1): listed by NicheNet v1; predicted
- Cd40 (Tumor necrosis factor receptor superfamily member 5): listed by CellTalkDB; PMID 10875917
- Dag1 (Dystroglycan 1): listed by NicheNet v1; predicted
- Fasn (Fatty acid synthase): listed by Yuzwa 2016
- Fat1: listed by NicheNet v1; predicted
- Ffar2 (Free fatty acid receptor 2): listed by LIANA mouse consensus
- Neo1 (Neogenin): listed by NicheNet v1; predicted
- Notch1 (Neurogenic locus notch homolog protein 1): listed by LIANA mouse consensus
- Nrp1 (Neuropilin-1): listed by NicheNet v1; predicted
- Pcdh7: listed by NicheNet v1; predicted
- Pik3cb (Phosphatidylinositol 4,5-bisphosphate 3-kinase catalytic subunit beta isoform): listed by NicheNet v1; predicted
- Plxna2 (Plexin-A2): listed by NicheNet v1; predicted
- Rack1 (Small ribosomal subunit protein RACK1): listed by NicheNet v1; predicted
- Rasa3 (Ras GTPase-activating protein 3): listed by NicheNet v1; predicted
- Rhbdf2 (Inactive rhomboid protein 2): listed by CellTalkDB; PMID 29369823
- Sema4c (Semaphorin-4C): listed by LIANA mouse consensus
- Trpm2 (Transient receptor potential cation channel subfamily M member 2): listed by LIANA mouse consensus